Transcription initiation factor TFIID subunit 4 (gene TAF4, UniProt O00268, HMDBP09204, locus 20q13.33); also called RNA polymerase II TBP-associated factor subunit C, TAF(II)130, TAF(II)135, TAFII-130, TAFII-135, TAFII130, TAFII135, TBP-associated factor 4, Transcription initiation factor TFIID 130 kDa subunit, Transcription initiation factor TFIID 135 kDa subunit

Organism: Homo sapiens
Type: enzyme
Location: Nucleus
General function: Involved in DNA binding
Specific function: Makes part of TFIID is a multimeric protein complex that plays a central role in mediating promoter responses to various activators and repressors. Potentiates transcriptional activation by the AF-2S of the retinoic acid, vitamin D3 and thyroid hormone
Domains: TAF4 (PF05236), TAFH (PF07531)

Associated metabolites
Vitamin D3

Gene Ontology
Component: transcription factor tfiid complex; transcription factor complex; nucleus; intracellular membrane-bounded organelle; membrane-bounded organelle; organelle; protein complex; macromolecular complex
Function: nucleic acid binding; dna binding; sequence-specific dna binding transcription factor activity; transcription initiation factor activity; binding; transcription regulator activity
Process: regulation of biological process; transcription initiation; biological regulation; macromolecular complex assembly; cellular component assembly; cellular component organization; cellular component organization or biogenesis; regulation of metabolic process; regulation of macromolecule metabolic process; regulation of gene expression; regulation of transcription; protein complex assembly; regulation of transcription, dna-dependent

References
PMID 11780052, PMID 15960975, PMID 10373431, PMID 15735663, PMID 8647434, PMID 9192867, PMID 8942982, PMID 12601814, PMID 10594036